Ortholog: DNA polymerase epsilon subunit 2
KEGG ortholog K02325
Symbol: POLE2
EC: 2.7.7.7

## Pathways
DNA replication (map03030)
Base excision repair (map03410)
Nucleotide excision repair (map03420)

## Functional classification
KEGG Orthology (KO) > Brite Hierarchies > Protein families: genetic information processing > DNA replication proteins
KEGG Orthology (KO) > Brite Hierarchies > Protein families: genetic information processing > DNA repair and recombination proteins
Enzymes > 2. Transferases > 2.7  Transferring phosphorus-containing groups > 2.7.7  Nucleotidyltransferases > 2.7.7.7  DNA-directed DNA polymerase
DNA replication proteins > Eukaryotic type > DNA Replication Elongation Factors > DNA polymerase epsilon complex
DNA repair and recombination proteins > Eukaryotic type > SSBR (single strand breaks repair) > BER (base exicision repair) > Long Patch-BER factors > DNA polymerase epsilon complex
DNA polymerases [br01612.html] > DNA polymerases in prokaryotes, eukaryotes and viruses

## Genes in model organisms
Homo sapiens (human): POLE2
Mus musculus (house mouse): Pole2
Drosophila melanogaster (fruit fly): PolE2
Caenorhabditis elegans (nematode): pole-2
Saccharomyces cerevisiae (budding yeast): DPB2
Arabidopsis thaliana (thale cress): DPB2
Rattus norvegicus (rat): Pole2
Danio rerio (zebrafish): pole2
Schizosaccharomyces pombe (fission yeast): dpb2
Oryza sativa japonica (Japanese rice): 4337886

## Cross-references
GO: 0003887

## References
Shimizu K et al. Fidelity of DNA polymerase epsilon holoenzyme from budding yeast Saccharomyces cerevisiae. J Biol Chem 277:37422-9 (2002) doi:10.1074/jbc.M204476200
